CADM4 (cell adhesion molecule 4)
Signalling relations curated in SPIKE. Organism: Homo sapiens.

- Member of: NECTINs (family)